Data on one enzyme class from the literature (BRENDA) (part 5 of 9)
Natural substrates and products in Mus musculus: Knock down of Rab21 impairs integrin-mediated cell adhesion and motility, its overexpression stimulates cell migration and cancer cell adhesion to collagen and human bone [Pellinen 2006]; GTP + H2O -> GDP + phosphate (small nuclear GTPase Ran controls the directionality of macromolecular transport between the nucleus and the cytoplasm. Ran has important roles during mitosis, when the nucleus is reorganized to allow chromosome segregation. Ran directs the assembly of the mitotic spindle, nuclear-envelope dynamics and the timing of cell-cycle transitions) [Clarke 2008]; Rap1 plays a critical role in the regulation of beta1-integrin affinity, adhesion, and migration in endothelial cells and in postnatal neovascularization [Carmona 2009]; RhoH inhibits IkappaB degradation and acts as a specific negative regulator for Rac and RhoA-induced p38 activity [Fueller 2008a]; the small GTPase RhoH is an atypical regulator of haematopoietic cells [Fueller 2008a]; Rac1 and Cdc42 are not required for differentiation and migration of neural crest cells, but are essential for mitotic activity and cell-cycle control in neural crest cell target structures [Fuchs 2009]; Rac2 selectively controls phagosomal alkalinization and antigen crosspresentation in CD8+ dendritic cells, Rac2 determines the subcellular assembly of the NADPH oxidase complex to phagosomes in CD8+ cells whereas in CD8- cells Rac1 mediates the assembly of NOX2 at the plasma membrane [Savina 2009]; RalA is a critical component in biphasic insulin release from pancreatic beta cells [Lopez 2008]; the small GTPase RhoA is crucial for MC3T3-E1 osteoblastic cell survival [Yoshida 2009]; in 3T3-L1 adipocytes, stimulation of lipolysis increases the association of Rab18 with lipid droplets, suggesting that recruitment of Rab18 is regulated by the metabolic state of individual lipid droplets [Martin 2008]; Rac1 is a central regulator of rapid encoding of novel spatial information in vivo, Rac1 mutants display deficits in working/episodic-like memory in the delayed matching-to-place [Haditsch 2009]; Rac GTPases play an important role in enucleation of mammalian erythroblasts [Ji 2008]; Rab and Ral GTPases function in exocyst assembly and vesicle-tethering processes, whereas the Rho family of GTPases functions in the local activation of the exocyst complex to facilitate downstream vesicle-fusion events [Wu 2008]; GTP + H2O -> GDP + phosphate [Jeyaraj 2011, Moon 2013, Kumar 2014, Gerasimcik 2015, Rousset 2015, Miura 2017, Yoo 2019, Carvalho 2019]
Natural substrates and products in Mus musculus: Ras-related, small GTPases act as molecular switches that control a variety of cellular processes by cycling between alternative conformational states: in the active state, they are bound with GTP, and in the inactive state, they are bound with GDP. In their active state, GTPases recognize their target effector proteins and evoke responses until GTP hydrolysis returns the switch to the off position [Moon 2013]
Substrates and products in Mus musculus: GTP + H2O -> GDP + phosphate (two conformational states of Ras GTPase exhibit differential GTP-binding kinetics) [Liao 2008]; GTP + H2O -> GDP + phosphate [Osanai 2008, Carmona 2009, Fuchs 2009, Martin 2008, Williams 2008, Wu 2008]; guanosine 5'-O-(3-thiotriphosphate) + H2O -> guanosine 5'-O-diphosphate + thiophosphate [Ji 2008]; recombinant RhoA activity reduces Ba2+ currents through CaV2.1, CaV2.2 and CaV2.3 Ca2+ channels independently of CaVbeta subunit. This inhibition occurs independently of RGKs activity and without modification of biophysical properties and global level of expression of the channel subunit [Rousset 2015]
Metals and ions in Mus musculus: Mg2+ (required) [Moon 2013]
Activators (+) in Mus musculus: guanine nucleotide exchange factor Epac (specifically increases Rap1 activity) [Carmona 2009]; some of the amino acids that are crucial for GTPase activity are mutated in RhoH so that the protein is a GTPase-deficient, so-called atypical Rho GTPase. Other mechanisms of regulating RhoH activity include regulation at the mRNA level and tyrosine phosphorylation of the protein's unique ITAM-like motif. The C-terminal CaaX box of RhoH is mainly a target for farnesyl-transferase but can also be modified by geranylgeranyltransferase. Isoprenylation of RhoH and changes in subcellular localisation may be an additional factor to fine-tune signalling [Fueller 2008a]; geranylgeranyl transferase I (RhoA is activated by geranylgeranylation, which promotes its membrane anchoring, the geranylgeranyl transferase I inhibitor GGTI-2166to is used to inhibit geranylgeranylation) [Yoshida 2009]; growth factor receptor-induced activation of Cdc42 activates Rac, which in turn stimulates Rho activity [Williams 2008]; Rac is activated via stimulation of the G-protein-coupled seven-span transmembrane receptor CXCR4 by stromal derived factor-1, by adhesion via beta1 integrins, and via stimulation of c-kit by the stem cell factor [Williams 2008]; mDia2 is a downstream effector of the Rho GTPases Rac1 and Rac2, Rac1 and Rac2 bind to mDia2 GBD in a GTP-dependent manner [Ji 2008]; Insulin (RalA is activated upon insulin stimulation in a dose-dependent manner) [Wu 2008]; Calcium [Jeyaraj 2011]; cAMP [Jeyaraj 2011]; diacylglycerol [Jeyaraj 2011]; cytotoxic necrotizing factor 1 (activation of Rho proteins by the cytotoxic necrotizing factor 1 (CNF1) from Escherichia coli, while the isomeric cytotoxicnecrotizing factor from Yersinia pseudotuberculosis (CNFy) drives GTP-loading of basal RhoB but fails to cause activation of the rhoB promoter and thus its expression. CNF1 inhibits cytokinesis and induces the formation of bi-nucleated (tetraploid) cells. Cytotoxic-necrotizing factors encompass a class of auto-transporter toxins produced by Escherichia coli (CNF1-3) or Yersinia pseudotuberculosis (CNFy). CNF1 specifically deamidates RhoA. CNF1-induced RhoB response depends on the deamidation of Rho proteins) [Huelsenbeck 2013]; TGF-beta1 (TGF-beta1 activates Rap1 through cAMP and Epac1/Epac2. 2',5-dideoxyadenosine is an inhibitor of adenlyate cyclase on Rap1 activity) [Moon 2013]; ACAP3 (aGTPase-activating protein (GAP) specific to small GTPase Arf6. ACAP3 is involved in neuronal migration in the developing cerebral cortex of mice, regulation mechanism, detailed overview. ACAP3 is abundantly expressed in the developing cerebral cortex. GAP activity of ACAP3 is required for neuronal migration. Knockdown of ACAP3 in the developing cortical neurons of mice in utero significantly abrogates neuronal migration in the cortical layer, which is restored by ectopic expression of wild-type ACAP3, but not by its GAP-inactive mutant) [Miura 2017]
Activators (+) in Mus musculus: lipopolysaccharide (Rap2a is activated by lipopolysaccharide in macrophages. In contrast to mRNA levels, Rap2a protein levels are increased after lipopolysaccharide treatments of macrophages) [Carvalho 2019]; putative activator TLR-inducible Ras guanine exchange factor RasGEF1b is sufficient to induce, it is not fully required for Rap2a activation [Carvalho 2019]
Inhibitors (-) in Mus musculus: Rap1GAP1 (a GTPase-activating protein that inhibits Rap1 activity) [Carmona 2009]; RhoE downregulates the activity of RhoA by activating p190RhoGAP [Williams 2008]; NSC23766 (a small molecule antagonist of Rac activation) [Williams 2008]; NSC23766 (Rac-specific inhibitor) [Ji 2008]; RhoA- or ROCK-induced inhibitions are partially relieved upon incubation of the oocytes with the ROCK inhibitor Y27632 [Rousset 2015]
Function in Mus musculus: evolution (Rap GTPase is a member of the Ras superfamily) [Jeyaraj 2011]; malfunction (the loss of Rap1b leads to deficiencies both in B cell migration and in adhesion. Platelets from Rap1b null mice exhibit defective aggregation in response to integrin stimulation. These mice exhibit protection from arterial thrombosis and provide an independent role for this Rap1 isoform) [Jeyaraj 2011]; activation of Rap1 by Epac1 leads to increased integrin activity and adhesion of endothelial progenitor cells, CD34+ hematopoietic progenitor cells and mesenchylmal stem cells, which show increased homing and neovascularization capabilities [Jeyaraj 2011]; physiological function (Rap1A and Rap1B have differing roles in the cardiovasculature. Activation of Rap1a and 1b in various cell types of the cardiovasculature lead to alterations in cell attachment, migration and cell junction formation. Rap1b is necessary for proper development, homing and T cell dependant immunity. Rap1b protein regulates the SERCA 3b-associated Ca2+ pool through its cAMP-dependent phosphorylation, and therefore plays a role in the transition between platelet activation and inhibition. Whereas Rap1a and 1b appear to be key regulators in differing cell types of the blood, neutrophils and platelets, both appear to contribute to the normal function of endothelial cells and to angiogenesis. In smooth muscle cells, Rap1 may elicit a protective response to maintain vessel wall integrity in response to cellular stress) [Jeyaraj 2011]; malfunction (upon long term treatment with CNF1, RhoB-/- mouse embryonic fibroblasts exhibit DNA fragmentation, phosphatidylserine exposure, and loss of membrane integrity, while RhoB+/- MEFs persist as bi-nucleated (tetraploid) cells without any signs of cell death) [Huelsenbeck 2013]; physiological function (a pathway involving GTPase Rac1 positively regulates the activity of the rhoB promoter and RhoB expression. Critical role of transcriptional activation in CNF1-induced RhoB expression. Regulation of the rhoB promoter, overview. RhoB dependent suppression of CNF1-induced polyploidy and cell death) [Huelsenbeck 2013]; physiological function (the cytoprotective RhoB response is not only evoked by bacterial protein toxins inactivatingRho/Ras proteins but also by the Rac1-activating toxin CNF) [Huelsenbeck 2013]; physiological function (small GTPase Rap1 regulates cell migration through regulation of small GTPase RhoA activity in response to transforming growth factor-beta1. GTP-RhoA and GTP-Rap1 levels are reciprocally regulated in a time-dependent manner following TGF-beta1 stimulation. Ras-related, small GTPases act as molecular switches that control a variety of cellular processes by cycling between alternative conformational states. In the active state, they are bound with GTP, and in the inactive state, they are bound with GDP. In their active state, GTPases recognize their target effector proteins and evoke responses until GTP hydrolysis returns the switch to the off position. GTP-binding to small GTPases is catalyzed by guanine nucleotide exchange factors (GEFs), and hydrolysis of the bound GTP is accelerated by GTPase activating proteins (GAPs), Downstream effector proteins of Rap1, including RapL, AF6, and ARAP3 transmit the activated Rap1 signals within the cells. Rap1 regulates GTPase RhoA activity, but RhoA does not regulate the Rap1 activity) [Moon 2013]
Function in Mus musculus: physiological function (small GTPase Rap1 regulates cell migration through regulation of small GTPase RhoA activity in response to transforming growth factor-beta1. GTP-RhoA and GTP-Rap1 levels are reciprocally regulated in a time-dependent manner following TGF-beta1 stimulation. Ras-related, small GTPases act as molecular switches that control a variety of cellular processes by cycling between alternative conformational states. In the active state, they are bound with GTP, and in the inactive state, they are bound with GDP. In their active state, GTPases recognize their target effector proteins and evoke responses until GTP hydrolysis returns the switch to the off position. GTP-binding to small GTPases is catalyzed by guanine nucleotide exchange factors (GEFs), and hydrolysis of the bound GTP is accelerated by GTPase activating proteins (GAPs). Downstream effector proteins of Rap1, including RapL, AF6, and ARAP3 transmit the activated Rap1 signals within the cells. Rap1 regulates GTPase RhoA activity, but RhoA does not regulate the Rap1 activity) [Moon 2013]; evolution (Ras proximity 1 (Rap1) belongs to the Ras superfamily of GTPases that cycle between GTP-bound active and GDPbound inactive forms through GEFs and GAPs) [Kumar 2014]; malfunction (Rap1b deficiency increases neutrophil transmigration, Rap1b loss promotes transendothelial migration via transcellular route. Rap1b-deficient mice exhibits enhanced neutrophil recruitment to inflamed lungs and enhanced susceptibility to endotoxin shock. Rap1b-/- neutrophils exhibit enhanced chemokinesis and chemotaxis. Rap1b deficiency promotes the transcellular route of diapedesis through endothelial cell. Increased transcellular migration of Rap1b-deficient neutrophils in vitro is selectively mediated by enhanced PI3K-Akt activation and invadopodia-like protrusions. Akt inhibition in vivo suppresses excessive Rap1b-deficient neutrophil migration and associated endotoxin shock. Pharmacological inhibition of Akt activation rescued Rap1b-/- neutrophil phenotype. Rap1a expression does not compensate for Rap1b loss in blood cells. Phenotype, overview) [Kumar 2014]; physiological function (the small GTPase Rap1b negatively regulates neutrophil chemotaxis and transcellular diapedesis by inhibiting Akt activation. The inhibitory action of Rap1b on PI3K signaling may be mediated by activation of phosphatase SHP-1. Role for Rap1b as a key suppressor of neutrophil migration and lung inflammation, which may represent an unappreciated regulatory pathway of neutrophil-related aberrant inflammatory responses. Rap1b inhibits Akt activation via CD11b outside-in signaling, Rap1b negatively regulates PI3K-Akt signaling via the phosphatase SHP-1) [Kumar 2014]
Function in Mus musculus: malfunction (deletion of Cdc42 in mature B cells results in an antibody response of reduced magnitude and lower affinity to soluble T cell-dependent antigen. B cells that lack Cdc42 remain dominant for 2 weeks postinduction with tamoxifen, following which Cdc42-sufficient B cells gradually dominate with very few Cdc42-deficient B cells being detected after 6 weeks. Deletion of Cdc42 in mature B cells alters their ability to activate T cells. B cells that lack Cdc42 fail to form long protrusions on Ab-coated surfaces. Reduced spreading and upregulation of CIP4 in Cdc42-deficient B cells. Deletion of Cdc42 in B cells leads to impaired humoral immune response, phenotype, overview) [Gerasimcik 2015]; physiological function (role of intrinsic expression of Cdc42 by mature B cells in their activation and function, Cdc42 expression in B cells is essential for efficient IL-2 secretion of CD4+ T cells in cognate T-B cell interaction) [Gerasimcik 2015]; malfunction (expression of constitutively active RhoA in primary culture of spinal motoneurons also drastically reduces high-voltage-activated Ca2+ current amplitude) [Rousset 2015]; metabolism (high-voltage-activated Ca2+ channels are known regulators of synapse formation and transmission and play fundamental roles in neuronal pathophysiology. Small GTPases of Rho and RGK families, via their action on both cytoskeleton and Ca2+ channels are key molecules for these processes) [Rousset 2015]; physiological function (RhoA inhibits HVA CaV2 Ca2+ channels in a CaVbeta subunit-independent manner, recombinant RhoA activity reduces Ba2+ currents through CaV2.1, CaV2.2 and CaV2.3 Ca2+ channels independently of CaVbeta subunit. This inhibition occurs independently of RGKs activity and without modification of biophysical properties and global level of expression of the channel subunit. High-voltage-activated Ca2+ channels regulation by RhoA might govern synaptic transmission during development and potentially contribute to pathophysiological processes when axon regeneration and growth cone kinetics are impaired. Effects of RhoA on CaV2 trafficking to the plasma membrane, regulation of Ca2+ channel expression and activity by small GTPases, overview) [Rousset 2015]; evolution (Arf6 is a member of the Arf family of small GTPases) [Miura 2017]; metabolism (ACAP3, the GTPase-activating protein specific to the small GTPase Arf6, regulates neuronal migration in the developing cerebral cortex. ACAP3 is involved in neuronal migration in the developing cerebral cortex of mice. Knockdown of ACAP3 in the developing cortical neurons of mice in utero significantly abrogates neuronal migration in the cortical layer, which is restored by ectopic expression of wild-type ACAP3, but not by its GAP-inactive mutant) [Miura 2017]
Function in Mus musculus: physiological function (Arf6 is a critical regulator of membrane dynamics-based cellular events such as reorganization of actin cytoskeleton and membrane trafficking. Like other small GTPases, Arf6 acts as a molecular switch by cycling between GDP-bound inactive and GTP-bound active forms in cellular signaling pathways. Arf6 is activated in response to agonist stimulation of the cell interacts with its downstream effectors to regulate their intracellular location and activity) [Miura 2017]; malfunction (ARF6Q67L promotes spontaneous metastasis from significantly smaller primary tumors than PTENNULL, implying an enhanced ability of ARF6-GTP to drive distant spread. ARF6Q67L tumors show upregulation of Pik3r1 expression, which encodes the p85 regulatory subunit of PI3K. Tumor cells expressing ARF6Q67L displays increased PI3K protein levels and activity, enhances PI3K distribution to cellular protrusions, and increases AKT activation in invadopodia. Aberrant ARF6 activation in human melanoma samples is associated with reduced survival) [Yoo 2019]; physiological function (the small GTPase ARf6 activates PI3K in melanoma to induce a prometastatic state. Constitutive activation of the small GTPase ARF6 (ARF6Q67L) is sufficient to accelerate metastasis in mice with BRAFV600E/Cdkn2aNULL melanoma at a similar incidence and severity to Pten loss, a major driver of PI3K activation and melanoma metastasis. ARF6 activation increases lung colonization from circulating melanoma cells, suggesting that the prometastatic function of ARF6 extends to late steps in metastasis. ARF6 is necessary and sufficient for activation of both PI3K and AKT, and PI3K and AKT are necessary for ARF6-mediated invasion. Critical role for ARF6 in multiple steps of the metastatic cascade) [Yoo 2019]; evolution (the subfamily of Ras-like small GTPases contains numerous members including classical Ras (H-, K-, and N-Ras), R-Ras, TC21/R-Ras2, MRas/R-Ras3, DexRas1/RasD1, RalA/B, Rheb, Rit, Rin, Rap1 and Rap2, and atypical kappaB-Ras1 and kappaB-Ras2) [Carvalho 2019]; malfunction (both knockdown and overexpression of Rap2a small GTPase in macrophages result in impairment of NF-kappaB activity and inflammatory gene expression. Silencing of Rap2a impairs LPS-induced production of IL-6 cytokine and KC/Cxcl1 chemokine, and also NF-kappaB activity. Overexpression of Rap2a does also lead to marked inhibition of NF-kappaB activation induced by LPS, Pam3CSK4, and downstream TLR signaling molecules. Dysregulation of Rap2a expression in an inflammatory context may significantly alter the status of NF-kappaB activation) [Carvalho 2019]
Function in Mus musculus: metabolism (Rap2a is activated by lipopolysaccharide in macrophages, and although putative activator TLR-inducible Ras guanine exchange factor RasGEF1b is sufficient to induce, it is not fully required for Rap2a activation. Dysregulation of Rap2a expression in an inflammatory context may significantly alter the status of NF-kappaB activation) [Carvalho 2019]; physiological function (small Ras GTPases are key molecules that regulate a variety of cellular responses in different cell types. Rap2a. Rap2a can inhibit the LPS-induced phosphorylation of the NF-kappaB subunit p65 at serine 536. Rap2a is implicated in TLR-mediated responses by contributing to balanced NF-kappaB activity status in macrophages. Rap2a GTPase is involved in TLR signaling pathway to NF-kappaB. Rap2a exhibits a more potent inhibitory effect on Mal/TIRAP and TRAF6-induced NF-kappaB activation. In contrast, Rap2a fails to inhibit NF-kappaB activity induced directly by the monomer p65(RelA). Thus, Rap2a interferes in NF-kappaB activation by affecting upstream signaling events to p65(RelA)) [Carvalho 2019]
Expression in Mus musculus: up-regulated (RhoB is the only member of the Rho subfamily of small GTPases, which is classified as an immediateearly gene product. RhoB is up-regulated in response to growth factors as well as cytotoxic and geno-toxic agents. Clostridial glucosylating toxins evoke pronounced RhoB expression, based on the inactivation of Rho/Ras proteins. Long lasting expression of RhoB in cultured cells upon activation of Rho proteins by the cytotoxic necrotizing factor 1 (CNF1) from Escherichia coli. CNF1-induced RhoB expression in primary and immortalized NIH3T3 fibroblasts. Deamidase-deficient CNF1-C866S fails to activate the rhoB promoter, CNF1-C866S only faintly induces expression of rhoB mRNA and RhoB protein. Critical role of Rac1 in CNF1-induced RhoB expression, overview) [Huelsenbeck 2013]; down-regulated (8CPT-2Me-cAMP suppresses GTP-RhoA levels) [Moon 2013]; down-regulated (si-RNAs of Epac1 and Epac2 reduced GTP-Rap1 levels) [Moon 2013]; up-regulated (si-Rap1 augments GTP-RhoA levels and cell migration. si-RNAs of Epac1 and Epac2 reduced GTP-Rap1 levels leading to promotion of GTP-RhoA levels. si-RNA of ARAP3 (Rap-dependent RhoGAP) increased GTP-RhoA level and cell migration) [Moon 2013]; expression levels of Rap2a in macrophages might be tightly regulated to avoid unbalanced immune response [Carvalho 2019]; up-regulated (putative activator TLR-inducible Ras guanine exchange factor RasGEF1b is sufficient to induce, it is not fully required for Rap2a activation. In contrast to mRNA levels, Rap2a protein levels are increased after lipopolysaccharide treatments of macrophages) [Carvalho 2019]
Localisation in Mus musculus: cytosol [Guo 2006]; endosome (membrane, associated with) [Guo 2006]; plasma membrane (associated with) [Guo 2006]; cytoplasm [Fueller 2008a]; membrane (only the membrane-localised form of RhoH is able to downregulate Rac1 efficiently) [Fueller 2008a]; plasma membrane [Savina 2009, Rousset 2015]; RalA localizes independently of intracellular insulin granules [Lopez 2008]; membrane [Yoshida 2009]; plasma membrane (RalA is predominantly localized on the plasma membrane) [Wu 2008]; invadopodium [Yoo 2019]
Source tissue in Mus musculus: brain (in the adult mouse brain, Rab23 is detected in betaIII tubulin positive neuronal cell bodies and are most prominent in cortex, hypothalamus and the cerebellum) [Guo 2006]; Rab23 is absent from glial fibrillary acidic protein positive astrocytes or CNPase positive oligodendrocytes [Guo 2006]; kidney (Ras is detected in medullary endothelial cells, medullary interstitial cells, cortical interstitial cells and glomerular endothelial cells. Ras plays a role in renal fibrosis) [Martinez-Salgado 2008]; MEF cell (Rac1 activity serves as a regulator of cell senescence through modulation of cellular ROS, genomic stability, and p53 activity) [Debidda 2006]; 3LL cell (tumor-induced dysregulation of endocytic activity of dendritic cells is mediated by reduced activity of several members of the small Rho GTPase family) [Tourkova 2007]; B7E3 cell (tumor-induced dysregulation of endocytic activity of dendritic cells is mediated by reduced activity of several members of the small Rho GTPase family) [Tourkova 2007]; dendritic cell (prepared from tumor-bearing mice ex vivo. Tumor-induced dysregulation of endocytic activity of dendritic cells is mediated by reduced activity of several members of the small Rho GTPase family) [Tourkova 2007]; MC-38 cell (tumor-induced dysregulation of endocytic activity of dendritic cells is mediated by reduced activity of several members of the small Rho GTPase family) [Tourkova 2007]; RM-1 cell (tumor-induced dysregulation of endocytic activity of dendritic cells is mediated by reduced activity of several members of the small Rho GTPase family) [Tourkova 2007]; dendritic cell [Shurin 2008, Savina 2009]; fibroblast [Goldfinger 2008]; liver (ARF6 is an essential component in the signaling pathway coupling hepatocyte growth factor signaling to hepatic cord formation) [Suzuki 2006]; lung (Rab38 displays highest expression levels in the lung) [Osanai 2008]; endothelial cell [Carmona 2009, Jeyaraj 2011, Kumar 2014]; hematopoietic cell (RhoH is specifically expressed in hematopoietic cells) [Fueller 2008a]; NIH-3T3 cell [Fueller 2008a]; T-lymphocyte (RhoH is expressed strongest in T-lymphocytes and acts as a positive regulatory factor for thymocyte selection and T-cell receptor signalling) [Fueller 2008a]; embryo [Fuchs 2009]; neural crest cell line [Fuchs 2009]; neural crest-derived stem cell [Fuchs 2009]; culture condition:CD8+ cell [Savina 2009]; culture condition:CD8- cell [Savina 2009]; MIN-6 cell [Lopez 2008]
Source tissue in Mus musculus: pancreatic islet beta cell [Lopez 2008]; MC3T3-E1 cell [Yoshida 2009]; osteoblast [Yoshida 2009]; 3T3-L1 cell [Martin 2008, Wu 2008]; adipocyte [Martin 2008, Wu 2008]; chronic myeloid leukemia cell (isoform Rac3) [Williams 2008]; hematopoietic stem cell [Williams 2008]; forebrain [Haditsch 2009]; hippocampus [Haditsch 2009]; neuron [Haditsch 2009, Miura 2017]; erythroblast [Ji 2008]; B-lymphocyte (Rap1b is more highly expressed in B cells than Rap1a) [Jeyaraj 2011]; blood platelet (high expression of Rap1b) [Jeyaraj 2011]; cardiac myocyte [Jeyaraj 2011]; heart [Jeyaraj 2011]; hematopoietic cell [Jeyaraj 2011, Kumar 2014]; myocardium [Jeyaraj 2011]; neutrophil (bone marrow-derived, high expression of Rap1a) [Jeyaraj 2011]; smooth muscle cell [Jeyaraj 2011]; macrophage [Moon 2013]; RAW-264.7 cell [Moon 2013, Carvalho 2019]; lung [Kumar 2014]; Rap1b is expressed in all tissues, including endothelial cells [Kumar 2014]; neutrophil (Rap1b is the predominant Rap1 isoform expressed in neutrophils) [Kumar 2014]; B-lymphocyte [Gerasimcik 2015]; neuron (constitutively active RhoA in primary culture of spinal motoneurons) [Rousset 2015]; cerebral cortex (of E17 mice) [Miura 2017]; hippocampus (of E17 mice) [Miura 2017]; olfactory bulb (of E17 mice) [Miura 2017]; melanoma cell (primary cells) [Yoo 2019]; bone marrow-derived macrophage [Carvalho 2019]; macrophage (TLRs agonists induce changes in the expression of Rap2a in macrophages. In contrast to mRNA levels, Rap2a protein levels are increased after LPS treatments of macrophages) [Carvalho 2019]
Post-translational modification in Mus musculus: the CKIF motif in mouse RhoH is a target for the in vitro modification by farnesyl-transferase and geranylgeranyl-transferase [Fueller 2008a]
Variants in Mus musculus: E78L (inactive) [Chavas 2008]; E78L/C123S/C188S (the mutant may modulate effector recognition by forming an intramolecular disulfide bridge) [Chavas 2008]; the chocolate mutation is attributed to a G146T transversion in the conserved GTP/GDP-interacting domain of Rab38, recombinant Rab38chocolate proteins retain GTP-binding activity but fail to undergo prenyl modification, the genetic abnormality of Rab38 affects multiple lysosome-related organelles, resulting in lung disease in addition to oculocutaneous albinism [Osanai 2008]; AS28N (the mutant significantly inhibits KCl-induced insulin secretion but has no significant effect on glucose/carbachol-and glucose/KCl-induced insulin secretion despite an inhibitory trend) [Lopez 2008]; G23V (RalA mutant with higher affinity for GTP) [Lopez 2008]; N122I (mutant with nucleotide deficiency) [Martin 2008]; Q67L (mutant with constitutive GTP binding and activation deficiency) [Martin 2008]; S22N (mutant with constitutive GDP binding deficiency) [Martin 2008]; D57N (the dominant negative Rac GTPase mutation does not only inhibit Rac1, Rac2, and Rac3 activities, but may also inhibit Cdc42) [Williams 2008]; G12V (constitutively active Rac mutant) [Ji 2008]; T17N (dominant negative Rac mutant) [Ji 2008]; generation of Cdc42-deficient B cells, tamoxifen induction of Cdc42 excision [Gerasimcik 2015]; Q67L (ARF6Q67L promotes spontaneous metastasis from significantly smaller primary tumors than PTENNULL, implying an enhanced ability of ARF6-GTP to drive distant spread. In mice with metastases, there is a dramatic increase in metastatic volume in the ARF6Q67L cohort) [Yoo 2019]; knockdown and overexpression of Rap2a small GTPase in macrophages resulting in impairment of NF-kappaB activity and inflammatory gene expression [Carvalho 2019]
pH optimum in Mus musculus: 7.5 (assay at) [Moon 2013]
Temperature optimum in Mus musculus: 30 °C (assay at) [Moon 2013]

Enzyme: EC 3.6.5.2: small monomeric GTPase.
Protein in Mus musculus: studied in [Ye 2005, Guo 2006, Chavas 2007, Liao 2008, Martinez-Salgado 2008, Debidda 2006, Pellinen 2006, Tourkova 2007, Shurin 2008, Goldfinger 2008, Suzuki 2006, Clarke 2008, Chavas 2008, Osanai 2008, Carmona 2009, Fuchs 2009, Savina 2009, Lopez 2008, Yoshida 2009, Martin 2008, Williams 2008, Haditsch 2009, Ji 2008, Wu 2008]; Rhoh (Q9D3G9) [Fueller 2008a]; two closely related isoforms, Rap1A and Rap1B [Jeyaraj 2011]; Rhob (P62746) [Huelsenbeck 2013]; Terf2ip (Q91VL8), Rhoa (Q9QUI0) [Moon 2013]; Rap1b (Q99JI6) (gene Rap1b) [Kumar 2014]; Cdc42flox mice [Gerasimcik 2015]; Rhoa (Q9QUI0) [Rousset 2015]; Arf6 (P62331) [Miura 2017, Yoo 2019]; Rap2a (Q80ZJ1) [Carvalho 2019]

References:
[Ye 2005] Ye, M.; Shima, F.; Muraoka, S.; Liao, J.; Okamoto, H.; Yamamoto, M.; Tamura, A.; Yagi, N.; Ueki, T.; Kataoka, T. Crystal structure of M-Ras reveals a GTP-bound off state conformation of Ras family small GTPases (2005), J. Biol. Chem., 280, 31267-31275.
[Guo 2006] Guo, A.; Wang, T.; Ng, E.L.; Aulia, S.; Chong, K.H.; Teng, F.Y.; Wang, Y.; Tang, B.L. Open brain gene product Rab23: expression pattern in the adult mouse brain and functional characterization (2006), J. Neurosci. Res., 83, 1118-1127.
[Chavas 2007] Chavas, L.M.; Torii, S.; Kamikubo, H.; Kawasaki, M.; Ihara, K.; Kato, R.; Kataoka, M.; Izumi, T.; Wakatsuki, S. Structure of the small GTPase Rab27b shows an unexpected swapped dimer (2007), Acta Crystallogr. Sect. D, 63, 769-779.
[Liao 2008] Liao, J.; Shima, F.; Araki, M.; Ye, M.; Muraoka, S.; Sugimoto, T.; Kawamura, M.; Yamamoto, N.; Tamura, A.; Kataoka, T. Two conformational states of Ras GTPase exhibit differential GTP-binding kinetics (2008), Biochem. Biophys. Res. Commun., 369, 327-332.
[Martinez-Salgado 2008] Martinez-Salgado, C.; Rodriguez-Pena, A.B.; Lopez-Novoa, J.M. Involvement of small Ras GTPases and their effectors in chronic renal disease (2008), Cell. Mol. Life Sci., 65, 477-492.
[Debidda 2006] Debidda, M.; Williams, D.A.; Zheng, Y. Rac1 GTPase regulates cell genomic stability and senescence (2006), J. Biol. Chem., 281, 38519-38528.
[Pellinen 2006] Pellinen, T.; Arjonen, A.; Vuoriluoto, K.; Kallio, K.; Fransen, J.A.; Ivaska, J. Small GTPase Rab21 regulates cell adhesion and controls endosomal traffic of beta1-integrins (2006), J. Cell Biol., 173, 767-780.
[Tourkova 2007] Tourkova, I.L.; Shurin, G.V.; Wei, S.; Shurin, M.R. Small rho GTPases mediate tumor-induced inhibition of endocytic activity of dendritic cells (2007), J. Immunol., 178, 7787-7793.
[Shurin 2008] Shurin, G.V.; Tourkova, I.L.; Shurin, M.R. Low-dose chemotherapeutic agents regulate small Rho GTPase activity in dendritic cells (2008), J. Immunother., 31, 491-499.
[Goldfinger 2008] Goldfinger, L.E. Choose your own path: specificity in Ras GTPase signaling (2008), Mol. Biosyst., 4, 293-299.
[Suzuki 2006] Suzuki, T.; Kanai, Y.; Hara, T.; Sasaki, J.; Sasaki, T.; Kohara, M.; Maehama, T.; Taya, C.; Shitara, H.; Yonekawa, H.; Frohman, M.A.; Yokozeki, T.; Kanaho, Y. Crucial role of the small GTPase ARF6 in hepatic cord formation during liver development (2006), Mol. Cell. Biol., 26, 6149-6156.
[Clarke 2008] Clarke, P.R.; Zhang, C. Spatial and temporal coordination of mitosis by Ran GTPase (2008), Nat. Rev. Mol. Cell Biol., 9, 464-477.
[Chavas 2008] Chavas, L.M.; Ihara, K.; Kawasaki, M.; Kato, R.; Izumi, T.; Wakatsuki, S. Purification, crystallization and preliminary X-ray crystallographic analysis of Rab27a GTPase in complex with exophilin4/Slp2-a effector (2008), Acta Crystallogr. Sect. F, 64, 599-601.
[Osanai 2008] Osanai, K.; Oikawa, R.; Higuchi, J.; Kobayashi, M.; Tsuchihara, K.; Iguchi, M.; Jongsu, H.; Toga, H.; Voelker, D.R. A mutation in Rab38 small GTPase causes abnormal lung surfactant homeostasis and aberrant alveolar structure in mice (2008), Am. J. Pathol., 173, 1265-1274.
[Carmona 2009] Carmona, G.; Goettig, S.; Orlandi, A.; Scheele, J.; Baeuerle, T.; Jugold, M.; Kiessling, F.; Henschler, R.; Zeiher, A.M.; Dimmeler, S.; Chavakis, E. Role of the small GTPase Rap1 for integrin activity regulation in endothelial cells and angiogenesis (2009), Blood, 113, 488-497.
[Fueller 2008a] Fueller, F.; Kubatzky, K.F. The small GTPase RhoH is an atypical regulator of haematopoietic cells (2008), Cell Commun. Signal., 6, 6-6.
[Fuchs 2009] Fuchs, S.; Herzog, D.; Sumara, G.; Buechmann-Moller, S.; Civenni, G.; Wu, X.; Chrostek-Grashoff, A.; Suter, U.; Ricci, R.; Relvas, J.B.; Brakebusch, C.; Sommer, L. Stage-specific control of neural crest stem cell proliferation by the small Rho GTPases Cdc42 and Rac1 (2009), Cell Stem cell, 4, 236-247.
[Savina 2009] Savina, A.; Peres, A.; Cebrian, I.; Carmo, N.; Moita, C.; Hacohen, N.; Moita, L.F.; Amigorena, S. The small GTPase Rac2 controls phagosomal alkalinization and antigen crosspresentation selectively in CD8+ dendritic cells (2009), Immunity, 30, 544-555.
[Lopez 2008] Lopez, J.A.; Kwan, E.P.; Xie, L.; He, Y.; James, D.E.; Gaisano, H.Y. The RalA GTPase is a central regulator of insulin exocytosis from pancreatic islet beta cells (2008), J. Biol. Chem., 283, 17939-17945.
[Yoshida 2009] Yoshida, T.; Clark, M.F.; Stern, P.H. The small GTPase RhoA is crucial for MC3T3-E1 osteoblastic cell survival (2009), J. Cell. Biochem., 106, 896-902.
[Martin 2008] Martin, S.; Parton, R.G. Characterization of Rab18, a lipid droplet-associated small GTPase (2008), Methods Enzymol., 438, 109-129.
[Williams 2008] Williams, D.A.; Zheng, Y.; Cancelas, J.A. Rho GTPases and regulation of hematopoietic stem cell localization (2008), Methods Enzymol., 439, 365-393.
[Haditsch 2009] Haditsch, U.; Leone, D.P.; Farinelli, M.; Chrostek-Grashoff, A.; Brakebusch, C.; Mansuy, I.M.; McConnell, S.K.; Palmer, T.D. A central role for the small GTPase Rac1 in hippocampal plasticity and spatial learning and memory (2009), Mol. Cell. Neurosci., 41, 409-419.
[Ji 2008] Ji, P.; Jayapal, S.R.; Lodish, H.F. Enucleation of cultured mouse fetal erythroblasts requires Rac GTPases and mDia2 (2008), Nat. Cell Biol., 10, 314-321.
[Wu 2008] Wu, H.; Rossi, G.; Brennwald, P. The ghost in the machine: small GTPases as spatial regulators of exocytosis (2008), Trends Cell Biol., 18, 397-404.
[Jeyaraj 2011] Jeyaraj, S.C.; Unger, N.T.; Chotani, M.A. Rap1 GTPases: an emerging role in the cardiovasculature (2011), Life Sci., 88, 645-652.
[Huelsenbeck 2013] Huelsenbeck, S.C.; Roggenkamp, D.; May, M.; Huelsenbeck, J.; Brakebusch, C.; Rottner, K.; Ladwein, M.; Just, I.; Fritz, G.; Schmidt, G.; Genth, H. Expression and cytoprotective activity of the small GTPase RhoB induced by the Escherichia coli cytotoxic necrotizing factor 1 (2013), Int. J. Biochem. Cell Biol., 45, 1767-1775.
[Moon 2013] Moon, M.Y.; Kim, H.J.; Kim, J.G.; Lee, J.Y.; Kim, J.; Kim, S.C.; Choi, I.G.; Kim, P.H.; Park, J.B. Small GTPase Rap1 regulates cell migration through regulation of small GTPase RhoA activity in response to transforming growth factor-beta1 (2013), J. Cell. Physiol., 228, 2119-2126.
[Kumar 2014] Kumar, S.; Xu, J.; Kumar, R.S.; Lakshmikanthan, S.; Kapur, R.; Kofron, M.; Chrzanowska-Wodnicka, M.; Filippi, M.D. The small GTPase Rap1b negatively regulates neutrophil chemotaxis and transcellular diapedesis by inhibiting Akt activation (2014), J. Exp. Med., 211, 1741-1758.
[Gerasimcik 2015] Gerasimcik, N.; Dahlberg, C.I.; Baptista, M.A.; Massaad, M.J.; Geha, R.S.; Westerberg, L.S.; Severinson, E. The Rho GTPase Cdc42 is essential for the activation and function of mature B cells (2015), J. Immunol., 194, 4750-4758.
[Rousset 2015] Rousset, M.; Cens, T.; Menard, C.; Bowerman, M.; Bellis, M.; Bruses, J.; Raoul, C.; Scamps, F.; Charnet, P. Regulation of neuronal high-voltage activated CaV2 Ca2+ channels by the small GTPase RhoA (2015), Neuropharmacology, 97, 201-209.
[Miura 2017] Miura, Y.; Kanaho, Y. ACAP3, the GTPase-activating protein specific to the small GTPase Arf6, regulates neuronal migration in the developing cerebral cortex (2017), Biochem. Biophys. Res. Commun., 493, 1089-1094 .
[Yoo 2019] Yoo, J.; Brady, S.; Acosta-Alvarez, L.; Rogers, A.; Peng, J.; Sorensen, L.; Wolff, R.; Mleynek, T.; Shin, D.; Rich, C.; Kircher, D.; Bild, A.; Odelberg, S.; Li, D.; Holmen, S.; Grossmann, A. The small GTPase ARf6 activates PI3K in melanoma to induce a prometastatic state (2019), Cancer Res., 79, 2892-2908 .
[Carvalho 2019] Carvalho, B.C.; Oliveira, L.C.; Rocha, C.D.; Fernandes, H.B.; Oliveira, I.M.; Leao, F.B.; Valverde, T.M.; Rego, I.M.G.; Ghosh, S.; Silva, A.M. Both knock-down and overexpression of Rap2a small GTPase in macrophages result in impairment of NF-kappaB activity and inflammatory gene expression (2019), Mol. Immunol., 109, 27-37 .